MNXR104653: MNXR84814

Reaction: hydrogen sulfide (MNXM1366460) + 6 an oxidized ferredoxin [iron-sulfur] cluster (MNXM178) + 3 H2O (WATER) = 6 a reduced ferredoxin [iron-sulfur] cluster (MNXM169) + 7 H(+) (MNXM1) + sulfite (MNXM726339)
Mass and charge balanced.
Compounds:
- hydrogen sulfide (MNXM1366460; chebi:29919), HS, charge -1, SMILES [H][S-]
- an oxidized ferredoxin [iron-sulfur] cluster (MNXM178; metacycM:Oxidized-ferredoxins), Fe2S2*8, charge 2, SMILES [*][*][Fe+3]1([*][*])[S-2][Fe+3]([*][*])([*][*])[S-2]1
- H2O (WATER; mnx:WATER), H2O, charge 0, SMILES [H]O[H]
- a reduced ferredoxin [iron-sulfur] cluster (MNXM169; metacycM:Reduced-ferredoxins), Fe2S2*8, charge 1, SMILES [*][*][Fe+2]1([*][*])[S-2][Fe+3]([*][*])([*][*])[S-2]1
- H(+) (MNXM1; mnx:PROTON), H, charge 1, SMILES [H+]
- sulfite (MNXM726339; chebi:17359), O3S, charge -2, SMILES O=S([O-])[O-]
EC numbers: 1.8.7.1 (assimilatory sulfite reductase (ferredoxin))

The same reaction in each source database:
- BiGG SIRA2 (MNXR84814): 8 H+ + Sulfite + 6 Reduced ferredoxin = 3 H2O H2O + Hydrogen sulfide + 6 Oxidized ferredoxin
- BiGG SO3R_h (Sulfite reductase (ferredoxin)): 6 Oxidized ferredoxin + 3 H2O H2O + Hydrogen sulfide = 6 Reduced ferredoxin + 7 H+ + Sulfite
- BiGG SULR_2 (Ferredoxin-sulfite reductase): 3 H2O H2O + Hydrogen sulfide + 6 Oxidized ferredoxin = 7 H+ + Sulfite + 6 Reduced ferredoxin
- BiGG SULR_ferr (Sulfite reductase (ferredoxin)): 6 Oxidized ferredoxin + 6 H+ + 3 H2O H2O + Hydrogen sulfide = 6 Reduced ferredoxin + Sulfite
- BiGG SULR_syn (Ferredoxin-sulfite reductase): 3 H2O H2O + Hydrogen sulfide + 6 Oxidized ferredoxin = 8 H+ + Sulfite + 6 Reduced ferredoxin
- KEGG R00859 (hydrogen-sulfide:ferredoxin oxidoreductase): Hydrogen sulfide + 6 Oxidized ferredoxin + 3 H2O <=> Sulfite + 6 Reduced ferredoxin + 6 H+
- MetaCyc SULFITE-REDUCTASE-FERREDOXIN-RXN: hydrogen sulfide + 6 an oxidized ferredoxin [iron-sulfur] cluster + 3 H2O <= sulfite + 6 a reduced ferredoxin [iron-sulfur] cluster + 8 H+
- SABIO-RK 1195: 3 H2O + 6 Oxidized ferredoxin + Hydrogen sulfide = 6 Reduced ferredoxin + Sulfite
- ModelSEED rxn14057 (Hydrogen-sulfide:ferredoxin oxidoreductase; R00859; Sulfite reductase (ferredoxin)): 3 H2O + H2S + 6 Oxidizedferredoxin = 6 H+ + Sulfite + 6 Reducedferredoxin
- ModelSEED rxn32796 (Sulfite reductase (ferredoxin); Hydrogen-sulfide:ferredoxin oxidoreductase; rxn1557_p): 6 H+ + Sulfite + 6 Reducedferredoxin = 3 H2O + H2S + 6 Oxidizedferredoxin
